Automatic matches of the figure's words to Homo sapiens gene names (unchecked): SOD1, G6PD, CAT, FAS

Caption: Redox Regulation in Glucose Metabolism. A schematic diagram showing the redox regulation in glucose metabolism, especially glycolysis and the pentose phosphate pathway. Major metabolic pathways are shown in the yellow boxes. Enzymes that promote antioxidant effects are labeled green. Black arrows show the direction of the biological reaction(s). Abbreviations for proteins and metabolites are used as following: 2DG, 2-deoxyglucose; 2DG-6P, 2-deoxyglucose 6-phosphate; 3PG, 3-phosphoglyceric acid; 6P-2DG, 6-phospho 2-deoxygluconate; 6P-G, 6-phosphogluconate; 6PGD, 6-phosphogluconate dehydrogenase; CAT, catalase; FAS, fatty acid synthesis; G-6P, glucose 6-phosphate; G6PD, glucose-6-phosphate dehydrogenase; Glc, glucose; GPx, glutathione peroxidase; GR, glutathione reductase; GSH, reduced glutathione; GSSG, oxidized glutathione; HK, hexokinase; NAC, N-acetyl cysteine; NADP+, nicotinamide adenine dinucleotide phosphate; NADPH, reduced nicotinamide adenine dinucleotide phosphate; PPP, the pentose phosphate pathway; R-5P, ribose 5-phosphate; SOD, superoxide dismutase; TCA, tricarboxylic acid cycle.
Paper: Critical role of AMPK in redox regulation under glucose starvation. Yi Ren, et al. Redox Biol. 2019 Jul;25:101154. PMC6859544, F1
Pathway figure: Redox Regulation in Glucose Metabolism
